Organism: Clostridium tetani (strain Massachusetts / E88)

Sub-pathway: XMP from xanthine
Step 1 of 1: Xanthine phosphoribosyltransferase, gene xpt (CTC_02386), UniProt Q891I6, EC 2.4.2.22
  XMP + diphosphate = xanthine + 5-phospho-alpha-D-ribose 1-diphosphate [RHEA:10800]
  Location: Cytoplasm
  Function: Converts the preformed base xanthine, a product of nucleic acid breakdown, to xanthosine 5'-monophosphate (XMP), so it can be reused for RNA or DNA synthesis.
  Evidence for the pathway: by sequence model

Pathway: XMP biosynthesis via salvage pathway (purine metabolism) in Clostridium tetani (strain Massachusetts / E88).
